MNXR119931: reaction in the MetaNetX namespace

Reaction: 2-methylpropenoyl-CoA + glutathione + H2O = 2-(glutathion-S-yl)-2-carboxypropane + H(+) + CoA
Mass and charge balanced.
EC numbers: 4.4.1

The same reaction in each source database:
- MetaCyc RXN-16193: glutathione + methylacrylyl-CoA + H2O => 2-(glutathion-S-yl)-2-carboxypropane + coenzyme A + H+
- ModelSEED rxn42454: H2O + GSH + Methacrylyl-CoA = CoA + H+ + 2-(glutathion-S-yl)-2-carboxypropane
